iCstr1197FB23 (BioModels MODEL2304270003): Neomycin, kanamycin and gentamicin biosynthesis
Organism: Corynebacterium striatum
1 reaction and 2 genes.

1. Hexokinase (D-glucose:ATP), EC 2.7.1.1, 2.7.1.2
   ATP + D-Glucose → ADP + D-Glucose 6-phosphate + H+  (default)
   Genes: I6J27_07255 or I6J27_08590
   Rhea 17825, 17826; KEGG R00299; MetaNetX MNXR100612